Target: OSGEPL1
Organism: Homo sapiens
Identifier: Q9H4B0
Protein name: tRNA N6-adenosine threonylcarbamoyltransferase, mitochondrial

Regulation collected from pathway and interaction resources:
1. Signalling regulators without a cited paper, each activates OSGEPL1: JUN, NFKB1 [KEGG]
2. FOXP3 (Forkhead box protein P3) regulates transcription of OSGEPL1 [HTRIdb; PMID 20554955]
3. Transcription factors without a cited paper, each regulates transcription of OSGEPL1: ETS1 [KEGG, PAZAR, DoRothEA confidence D]
4. hsa-miR-15a-5p targets the mRNA of OSGEPL1 [miRecords; PMID 18362358]
5. hsa-miR-16 targets the mRNA of OSGEPL1 [miRecords; PMID 18362358]
6. Binding partners, no direction known: CEBPB [KEGG]; FOS [KEGG]; IRF5 [KEGG]; JUN [KEGG]; MYC [KEGG]; NFKB1 [KEGG]

Intercellular roles and location: intracellular